hdac3 (ZFIN:ZDB-GENE-040426-847)
GO-CAM causal activity model. Organism: Danio rerio.

Annotated activities:
- hdac3 acts causally upstream of or within dorsal/ventral pattern formation [genetic interaction: PMID 22595677]
- hdac3 acts causally upstream of or within liver development [mutant phenotype: PMID 18367159]
- hdac3 acts causally upstream of or within angiogenesis [mutant phenotype: PMID 18367159]
- hdac3 acts causally upstream of or within posterior lateral line development [mutant phenotype: PMID 26395281]